Curated chemical-gene interactions, Comparative Toxicogenomics Database
Organism: Mus musculus

The compound results in increased expression of protein:
- Hspd1, Krt10, Krt16, Krt17, Krt25 (PMID 19771553)
- Nos2, Ptgs2 (PMID 22547200)

The compound results in increased phosphorylation of protein:
- Nfkb1, Rela (PMID 22547200)

The compound results in increased expression of mRNA:
- Il1b (PMID 22547200)

Interactions in context:
- Melatonin inhibits the reaction [[the compound results in increased abundance of chromium hexavalent ion] which results in increased phosphorylation of ATM protein] (PMID 35643323)
- [the compound results in increased abundance of chromium hexavalent ion] which results in increased phosphorylation of ATM protein (PMID 35643323)
- Melatonin inhibits the reaction [[the compound results in increased abundance of chromium hexavalent ion] which results in increased expression of BAX mRNA] (PMID 35643323)
- Melatonin inhibits the reaction [[the compound results in increased abundance of chromium hexavalent ion] which results in increased expression of BAX protein] (PMID 35643323)
- [the compound results in increased abundance of chromium hexavalent ion] which results in increased expression of BAX mRNA (PMID 35643323)
- [the compound results in increased abundance of chromium hexavalent ion] which results in increased expression of BAX protein (PMID 35643323)
- Melatonin inhibits the reaction [[the compound results in increased abundance of chromium hexavalent ion] which results in increased expression of BBC3 mRNA] (PMID 35643323)
- [the compound results in increased abundance of chromium hexavalent ion] which results in increased expression of BBC3 mRNA (PMID 35643323)
- Melatonin inhibits the reaction [[the compound results in increased abundance of chromium hexavalent ion] which results in decreased expression of BCL2 mRNA] (PMID 35643323)
- [the compound results in increased abundance of chromium hexavalent ion] which results in decreased expression of BCL2 mRNA (PMID 35643323)
- [the compound results in increased abundance of chromium hexavalent ion] which results in decreased expression of BCL2 protein (PMID 35643323)
- Melatonin inhibits the reaction [[the compound results in increased abundance of chromium hexavalent ion] which results in increased expression of BCL2L11 mRNA] (PMID 35643323)
- [the compound results in increased abundance of chromium hexavalent ion] which results in increased expression of BCL2L11 mRNA (PMID 35643323)
- Melatonin inhibits the reaction [[the compound results in increased abundance of chromium hexavalent ion] which results in increased expression of CCNB1 protein] (PMID 35643323)
- [the compound results in increased abundance of chromium hexavalent ion] which results in increased expression of CCNB1 protein (PMID 35643323)
- Melatonin inhibits the reaction [[the compound results in increased abundance of chromium hexavalent ion] which results in decreased expression of CDK1 protein] (PMID 35643323)
- [the compound results in increased abundance of chromium hexavalent ion] which results in decreased expression of CDK1 protein (PMID 35643323)
- Melatonin inhibits the reaction [[the compound results in increased abundance of chromium hexavalent ion] which results in decreased expression of CDK2 protein] (PMID 35643323)
- [the compound results in increased abundance of chromium hexavalent ion] which results in decreased expression of CDK2 protein (PMID 35643323)
- Melatonin inhibits the reaction [[the compound results in increased abundance of chromium hexavalent ion] which results in increased expression of H2AX protein] (PMID 35643323)
- [the compound results in increased abundance of chromium hexavalent ion] which results in increased expression of H2AX protein (PMID 35643323)
- 2-(2-amino-3-methoxyphenyl)-4H-1-benzopyran-4-one inhibits the reaction [the compound results in increased expression of IL1B mRNA] (PMID 22547200)
- pyrazolanthrone inhibits the reaction [the compound results in increased expression of IL1B mRNA] (PMID 22547200)
- Melatonin inhibits the reaction [[the compound results in increased abundance of chromium hexavalent ion] which results in decreased expression of MAD1L1 mRNA] (PMID 35643323)
- Melatonin inhibits the reaction [[the compound results in increased abundance of chromium hexavalent ion] which results in decreased expression of MAD1L1 protein] (PMID 35643323)
- [the compound results in increased abundance of chromium hexavalent ion] which results in decreased expression of MAD1L1 mRNA (PMID 35643323)
- [the compound results in increased abundance of chromium hexavalent ion] which results in decreased expression of MAD1L1 protein (PMID 35643323)
- Melatonin inhibits the reaction [[the compound results in increased abundance of chromium hexavalent ion] which results in decreased expression of MAD2L1 mRNA] (PMID 35643323)
- Melatonin inhibits the reaction [[the compound results in increased abundance of chromium hexavalent ion] which results in decreased expression of MAD2L1 protein] (PMID 35643323)
- [the compound results in increased abundance of chromium hexavalent ion] which results in decreased expression of MAD2L1 mRNA (PMID 35643323)
- [the compound results in increased abundance of chromium hexavalent ion] which results in decreased expression of MAD2L1 protein (PMID 35643323)
- Melatonin inhibits the reaction [[the compound results in increased abundance of chromium hexavalent ion] which results in increased phosphorylation of MAPK1 protein] (PMID 35643323)
- [the compound results in increased abundance of chromium hexavalent ion] which results in increased phosphorylation of MAPK1 protein (PMID 35643323)
- Melatonin inhibits the reaction [[the compound results in increased abundance of chromium hexavalent ion] which results in increased phosphorylation of MAPK3 protein] (PMID 35643323)
- [the compound results in increased abundance of chromium hexavalent ion] which results in increased phosphorylation of MAPK3 protein (PMID 35643323)
- 2-(2-amino-3-methoxyphenyl)-4H-1-benzopyran-4-one inhibits the reaction [the compound results in increased phosphorylation of NFKB1 protein] (PMID 22547200)
- pyrazolanthrone inhibits the reaction [the compound results in increased phosphorylation of NFKB1 protein] (PMID 22547200)
- 2-(2-amino-3-methoxyphenyl)-4H-1-benzopyran-4-one inhibits the reaction [the compound results in increased expression of NOS2 protein] (PMID 22547200)
- pyrazolanthrone inhibits the reaction [the compound results in increased expression of NOS2 protein] (PMID 22547200)
- Melatonin inhibits the reaction [[the compound results in increased abundance of chromium hexavalent ion] which results in decreased expression of PCNA protein] (PMID 35643323)
- [the compound results in increased abundance of chromium hexavalent ion] which results in decreased expression of PCNA protein (PMID 35643323)
- 2-(2-amino-3-methoxyphenyl)-4H-1-benzopyran-4-one inhibits the reaction [the compound results in increased expression of PTGS2 protein] (PMID 22547200)
- pyrazolanthrone inhibits the reaction [the compound results in increased expression of PTGS2 protein] (PMID 22547200)
- 2-(2-amino-3-methoxyphenyl)-4H-1-benzopyran-4-one inhibits the reaction [the compound results in increased phosphorylation of RELA protein] (PMID 22547200)
- pyrazolanthrone inhibits the reaction [the compound results in increased phosphorylation of RELA protein] (PMID 22547200)
- Melatonin inhibits the reaction [[the compound results in increased abundance of chromium hexavalent ion] which results in increased expression of SETDB1 protein] (PMID 35643323)
- [the compound results in increased abundance of chromium hexavalent ion] which results in increased expression of SETDB1 protein (PMID 35643323)
- Melatonin inhibits the reaction [[the compound results in increased abundance of chromium hexavalent ion] which results in increased phosphorylation of TRP53 protein] (PMID 35643323)
- [the compound results in increased abundance of chromium hexavalent ion] which results in increased phosphorylation of TRP53 protein (PMID 35643323)

Effects on cell and tissue processes:
- Melatonin inhibits the reaction [[the compound results in increased abundance of chromium hexavalent ion] which results in increased apoptotic process], in Spermatogonia, Cell Line (PMID 35643323)
- [the compound results in increased abundance of chromium hexavalent ion] which results in increased apoptotic process, in Spermatogonia, Cell Line (PMID 35643323)
- Melatonin inhibits the reaction [[[the compound results in increased abundance of chromium hexavalent ion] which results in increased ATP metabolic process] which results in decreased abundance of Adenosine Triphosphate], in Spermatogonia, Cell Line, Intracellular Space (PMID 35643323)
- [the compound results in increased abundance of chromium hexavalent ion] which results in increased ATP metabolic process, in Spermatogonia, Cell Line, Intracellular Space (PMID 35643323)
- [[the compound results in increased abundance of chromium hexavalent ion] which results in increased ATP metabolic process] which results in decreased abundance of Adenosine Triphosphate, in Spermatogonia, Cell Line, Intracellular Space (PMID 35643323)
- Melatonin inhibits the reaction [[the compound results in increased abundance of chromium hexavalent ion] which results in decreased cell population proliferation], in Spermatogonia (PMID 35643323)
- [the compound results in increased abundance of chromium hexavalent ion] which results in decreased cell population proliferation, in Spermatogonia (PMID 35643323)
- Melatonin inhibits the reaction [[the compound results in increased abundance of chromium hexavalent ion] which results in decreased cellular metabolic process], in Spermatogonia, Cell Line (PMID 35643323)
- [the compound results in increased abundance of chromium hexavalent ion] which results in decreased cellular metabolic process, in Spermatogonia, Cell Line (PMID 35643323)
- [the compound results in increased abundance of chromium hexavalent ion] which results in increased DNA catabolic process, endonucleolytic, in Testis, Spermatogonia (PMID 35643323)
- [[the compound results in increased abundance of chromium hexavalent ion] which results in increased DNA catabolic process, endonucleolytic] which results in increased expression of H2AX protein, in Testis, Spermatogonia (PMID 35643323)
- Melatonin inhibits the reaction [[[the compound results in increased abundance of chromium hexavalent ion] which affects mitotic cell cycle process] which results in increased G2/M transition of mitotic cell cycle], in Spermatogonia (PMID 35643323)
- [[the compound results in increased abundance of chromium hexavalent ion] which affects mitotic cell cycle process] which results in increased G2/M transition of mitotic cell cycle, in Spermatogonia (PMID 35643323)
- Melatonin inhibits the reaction [[the compound results in increased abundance of chromium hexavalent ion] which results in increased histone H3-K9 trimethylation], in Spermatogonia, Cell Line (PMID 35643323)
- [the compound results in increased abundance of chromium hexavalent ion] which results in increased histone H3-K9 trimethylation, in Spermatogonia, Cell Line (PMID 35643323)
- [the compound results in increased abundance of chromium hexavalent ion] which affects mitotic cell cycle process, in Spermatogonia (PMID 35643323)
- Melatonin inhibits the reaction [[[the compound results in increased abundance of chromium hexavalent ion] which affects reactive oxygen species metabolic process] which results in increased abundance of Reactive Oxygen Species], in Spermatogonia, Cell Line, Intracellular Space (PMID 35643323)
- [the compound results in increased abundance of chromium hexavalent ion] which affects reactive oxygen species metabolic process, in Spermatogonia, Cell Line, Intracellular Space (PMID 35643323)
- [[the compound results in increased abundance of chromium hexavalent ion] which affects reactive oxygen species metabolic process] which results in increased abundance of Reactive Oxygen Species, in Spermatogonia, Cell Line, Intracellular Space (PMID 35643323)
- Melatonin inhibits the reaction [[the compound results in increased abundance of chromium hexavalent ion] which affects regulation of mitochondrial membrane potential], in Spermatogonia, Cell Line, Mitochondria (PMID 35643323)
- [the compound results in increased abundance of chromium hexavalent ion] which affects regulation of mitochondrial membrane potential, in Spermatogonia, Cell Line, Mitochondria (PMID 35643323)

Compound: sodium chromate(VI) (MeSH C028982)
